Candidate Homo sapiens genes, from OCR of the figure and alias matching: YTHDF1, YTHDF2, YTHDF3, METTL14, METTL3, ALKBH5, FTO
Candidate Mus musculus genes, from OCR of the figure and alias matching: Ythdf1, Ythdf2, Ythdf3, Mettl14, Mettl3, Alkbh5, Fto

Caption: m6A is involved in viral replicationSchematic representation of the intersection between m6A pathway and viral replication. Blue lines represent methylation, red lines represent demethylation and green lines indicate m6A reader proteins. A. Writers, erasers, and readers in the m6A pathway influence HIV RNA transport, stability, and translation, in both nucleus and cytoplasm. B. m6A pathway regulates viruses that replicate in the cytoplasm. ALKBH5, alkB homolog 5; FTO, fat mass and obesity-associated protein; HCV, hepatitis C virus; HIV, human immunodeficiency virus; METTL3, methyltransferase like 3; YTHDF, YTH N6-methyladenosine RNA binding protein; ZIKV, Zika virus.
Paper: The RNA Modification N6-methyladenosine and Its Implications in Human Disease. Pedro J. Batista. Genomics Proteomics Bioinformatics. 2017 Jun;15(3):154-163. PMC5487527, F3
Pathway figure: m6A is involved in viral replicationSchematic representation of the intersection between m6A pathway and viral replication
